Pathway: selenocysteinyl-tRNA(Sec) biosynthesis
Organism: Staphylococcus aureus (strain COL)

Class: Aminoacyl-tRNA biosynthesis

Sub-pathway: L-seryl-tRNA(Sec) from L-serine and tRNA(Sec)
Step 1 of 1: Serine--tRNA ligase, gene serS (SACOL0009), UniProt Q5HJY7, EC 6.1.1.11
  tRNA(Ser) + L-serine + ATP = L-seryl-tRNA(Ser) + AMP + diphosphate + H(+) [RHEA:12292]
  tRNA(Sec) + L-serine + ATP = L-seryl-tRNA(Sec) + AMP + diphosphate + H(+) [RHEA:42580]
  Location: Cytoplasm
  Evidence for the pathway: by sequence model
